A lipid-related gene of Rattus norvegicus (LIPID MAPS Proteome Database).

Summary: present at inner acrosomal and outer face of nuclear envelope of the sperm head; may bind to membrane of the acrosome; may mediate structural arrangement and stability of acrosome [RGD, Feb 2006]
Similarity: Belongs to the calycin superfamily. Fatty-acid binding protein (FABP) family
Subcellular Location: Cytoplasm .
Tissue Specificity: Testis.
GO function: lipid binding (IEA); transporter activity (IEA)
GO process: acrosome assembly (IEP)
GO component: acrosomal vesicle (IDA)
Domains: Calycin; Calycin-like; Cytosolic fatty-acid binding; Lipocalin/cytosolic fatty-acid binding domain

This is Fabp9, fatty acid binding protein 9, testis (Rattus norvegicus).